SMARCA4: innate immunity interactions
Curated in InnateDB. Organism: Homo sapiens.

- BCL2A1 interacts with SMARCA4 (physical association; BCL2A1 dna). chromatin immunoprecipitation assays, T cell, T-lymphocyte cell line, PMID 12665576
- BMI1 interacts with SMARCA4 (physical association). coimmunoprecipitation, epithelial cell, prostate gland, PMID 24457600; affinity chromatography technology, PMID 24457600
- CIITA interacts with SMARCA4 (physical association; CIITA dna). chromatin immunoprecipitation assays, epithelial cell, cervical cancer cell line, PMID 16195385; chromatin immunoprecipitation assays, epithelial cell, cervical cancer cell line, PMID 18500344
- Complex of 3 interactors (physical association). anti bait coimmunoprecipitation, T cell, T-lymphocyte cell line, PMID 20506188
- Complex of 3 interactors (physical association). anti bait coimmunoprecipitation, myeloblast, promyelocytic leukemia cell line, PMID 21300803
- Complex of 4 interactors (physical association). anti bait coimmunoprecipitation, T cell, T-lymphocyte cell line, PMID 20506188
- Complex of 4 interactors (physical association; SLC11A1 dna). chromatin immunoprecipitation assay, myeloblast, promyelocytic leukemia cell line, PMID 21300803
- EED interacts with SMARCA4 (physical association). anti bait coimmunoprecipitation, epithelial cell, prostate gland, PMID 24457600; affinity chromatography technology, PMID 24457600
- IFITM1 interacts with SMARCA4 (physical association; IFITM1 dna). chromatin immunoprecipitation assays, fibrosarcoma cell line, PMID 12244326; chromatin immunoprecipitation assays, epithelial cell, cervical cancer cell line, PMID 17182572
- IFITM3 interacts with SMARCA4 (physical association; IFITM3 dna). chromatin immunoprecipitation assays, fibrosarcoma cell line, PMID 16195385
- MECOM interacts with SMARCA4 (physical association). anti bait coimmunoprecipitation, epithelial cell, ovary adenocarcinoma cell line, PMID 23858473
- PPARG interacts with SMARCA4 (physical association). anti bait coimmunoprecipitation, epithelial cell, cervical cancer cell line, PMID 14701856; affinity chromatography technology, PMID 14701856
- RNF2 interacts with SMARCA4 (physical association). anti bait coimmunoprecipitation, epithelial cell, prostate gland, PMID 24457600; affinity chromatography technology, PMID 24457600
- SMARCA4 interacts with CDKN1A (physical association; CDKN1A dna). chromatin immunoprecipitation assay, T cell, T-lymphocyte cell line, PMID 20506188
- SMARCA4 interacts with CSF1R (physical association; CSF1R dna). chromatin immunoprecipitation assay, T cell, T-lymphocyte cell line, PMID 20506188
- SMARCA4 interacts with CSF2 (physical association; CSF2 dna). chromatin immunoprecipitation assay, T cell, T-lymphocyte cell line, PMID 20506188
- SMARCA4 interacts with IFI16 (physical association; IFI16 dna). chromatin immunoprecipitation assays, fibrosarcoma cell line, PMID 16195385; chromatin immunoprecipitation assays, epithelial cell, cervical cancer cell line, PMID 17182572
- SMARCA4 interacts with IFIT1 (physical association; IFIT1 dna). chromatin immunoprecipitation assays, fibrosarcoma cell line, PMID 16195385
- SMARCA4 interacts with IL3 (physical association; IL3 dna). chromatin immunoprecipitation assay, T cell, T-lymphocyte cell line, PMID 20506188
- SMARCA4 interacts with IRF1 (physical association). chromatin immunoprecipitation assays, epithelial cell, cervical cancer cell line, PMID 17182572
- SMARCA4 interacts with MPO (physical association; MPO dna). chromatin immunoprecipitation assay, T cell, T-lymphocyte cell line, PMID 20506188
- SMARCA4 interacts with SLC11A1 (transcriptional regulation; SLC11A1 dna). pull down, myeloblast, promyelocytic leukemia cell line, PMID 21300803
- SMARCA4 interacts with SMARCE1 (physical association). coimmunoprecipitation, epithelial cell, breast carcinoma cell, PMID 16135788; affinity chromatography technology, PMID 12192000; affinity chromatography technology, PMID 16287714; affinity chromatography technology, PMID 14559996; affinity chromatography technology, PMID 18809673; affinity chromatography technology, PMID 16940996; affinity chromatography technology, PMID 20460684; affinity chromatography technology, PMID 11003653; affinity chromatography technology, PMID 9845365; pull down, PMID 19164553; affinity chromatography technology, PMID 20305087
- SMARCA4 physically interacts with CYLD (physical interaction). chromatin immunoprecipitation assays, epithelial cell, breast carcinoma cell, PMID 16135788
- SMARCA4 physically interacts with RB1 (physical interaction). coimmunoprecipitation, monocyte, histiocytic lymphoma cell, PMID 15485920; two hybrid, PMID 12434308
- SMARCD3 interacts with SMARCA4 (physical association). anti bait coimmunoprecipitation, epithelial cell, cervical cancer cell line, PMID 14701856; affinity chromatography technology, PMID 22068056; affinity chromatography technology, PMID 14701856